Type: protein
Organism: Homo sapiens

Targets:
[this protein] up-regulates IL15RA by binding. PMID 17709786
[this protein] up-regulates IL2RG by binding. PMID 11418623

Regulator: IL15
Identifier: P40933
Protein name: Interleukin-15